A KEGG ortholog group

Pathways:
- Secondary bile acid biosynthesis (map00121)

Functional classification:
- Enzymes > 1. Oxidoreductases > 1.1  Acting on the CH-OH group of donors > 1.1.1  With NAD+ or NADP+ as acceptor > 1.1.1.392  this ortholog

This ortholog is 3alpha-hydroxycholanate dehydrogenase (NADP+).
KEGG ortholog K22605
Symbol: baiA
EC: 1.1.1.392

Cross-references:
- COG: COG1028

References:
- Devlin AS and Fischbach MA. A biosynthetic pathway for a prominent class of microbiota-derived bile acids. Nat Chem Biol 11:685-90 (2015) doi:10.1038/nchembio.1864
